Automatic matches of the figure's words to Homo sapiens gene names (unchecked): GAR1, RELB, CDK1, BCL2L1, JAK2, BRAF, MTOR, KDR, LCK, RELA, RB1, SHC1, PTK2, VASP, CASP9, SNCA, NFKBIE, CRK, GRK2
Automatic matches of the figure's words to Mus musculus gene names (unchecked): Gar1, Relb, Cdk1, Bcl2l1, Jak2, Braf, Mtor, Kdr, Lck, Rela, Rb1, Shc1, Ptk2, Vasp, Casp9, Snca, Nfkbie, Crk, Grk2

Caption: The function and interaction analysis of key differential expression genes. (A) the PPI network of shared genes related to HCC; (B) the PPI network of THY-10A62-HCC-target gene-pathway; (C) the molecular structure formular of THY-10A62; (D) The molecular docking simulation of THY-10A62 with FAK
Paper: Evaluation of anti-liver cancer activity and anticancer mechanism of one novel small molecule compound (THY-10A62) targeting FAK pathway. Wanqiu Huang, et al. Front Oncol. 2025;15(NA). PMC12433887, F6
Pathway figure: Function and interaction analysis of key differential expression genes
